Glycerophospholipid metabolism in Legionella pneumophila subsp. pneumophila (strain Philadelphia 1 / ATCC 33152 / DSM 7513)

Class: Membrane lipid metabolism

Member: Glycerol-3-phosphate dehydrogenase [NAD(P)+], gene gpsA (lpg2309), UniProt Q5ZT56, EC 1.1.1.94
  dihydroxyacetone phosphate + NADH + H(+) => sn-glycerol 3-phosphate + NAD(+) [RHEA:11092]
  dihydroxyacetone phosphate + NADPH + H(+) => sn-glycerol 3-phosphate + NADP(+) [RHEA:11096]
  Location: Cytoplasm
  Evidence for the pathway: by sequence model
